EC 6.3.1.15: 8-demethylnovobiocic acid synthase (BRENDA)
Reaction: ATP + 3-dimethylallyl-4-hydroxybenzoate + 3-amino-4,7-dihydroxycoumarin = AMP + diphosphate + 8-demethylnovobiocic acid
Class: Ligases > Forming carbon-nitrogen bonds > Acid—ammonia (or amine) ligases (amide synthases)
Synonyms: 8-demethylnovobiocic acid synthetase, 8-desmethyl-novobiocic acid synthetase, NovL, novobiocin ligase
MetaCyc pathways: clorobiocin biosynthesis; novobiocin biosynthesis

Protein in Streptomyces niveus: studied in [Pacholec 2005]; novL (Q9L9F6) [Steffensky 2000, Pi 2004]
Natural substrates and products in Streptomyces niveus: ATP + 3-dimethylallyl-4-hydroxybenzoate + 3-amino-4,7-dihydroxycoumarin -> AMP + diphosphate + 8-demethylnovobiocic acid (the enzyme is involved in the biosynthesis of the aminocoumarin antibiotic novobiocin) [Pacholec 2005]
Substrates and products in Streptomyces niveus: ATP + 3-dimethylallyl-4-hydroxybenzoate + 3-amino-4,7-dihydroxycoumarin -> AMP + diphosphate + 8-demethylnovobiocic acid [Pacholec 2005]; ATP + 3-dimethylallyl-4-hydroxybenzoate + 3-amino-4,7-dihydroxy-8-methylcoumarin -> AMP + diphosphate + novobiocic acid (the formation of an acyl adenylate from ring A and ATP is demonstrated by an ATP-PPi exchange assay. The purified nzyme exhibits both activation and transferase activity, i.e. it catalyzed both the activation of ring A as acyl adenylate and the subsequent transfer of the acyl group to the amino group of ring B. The reaction is specific for ATP as nucleotide triphosphate) [Steffensky 2000]; ATP + 3-geranyl-4-hydroxybenzoate + 3-amino-4,7-dihydroxy-8-methylcoumarin -> AMP + diphosphate + N-(2,7-dihydroxy-8-methyl-4-oxo-4H-chromen-3-yl)-4-hydroxy-3-[(2E)-6-methylhepta-2,5-dien-1-yl]benzamide [Steffensky 2000]; ATP + 4-hydroxy-3-methylbenzoate + 3-amino-4,7-dihydroxy-8-methylcoumarin -> AMP + diphosphate + 3-[(2E)-but-2-en-1-yl]-N-(2,7-dihydroxy-8-methyl-4-oxo-4H-chromen-3-yl)-4-hydroxybenzylamide [Steffensky 2000]; ATP + 3-dimethylallyl-4-hydroxybenzoate + 3-amino-4,7-dihydroxy-8-methylcoumarin -> AMP + diphosphate + novobiocic acid (in the sequential bi-bi catalytic mechanism, NovL binds to the benzoic acid moiety and the aminocoumarin ring to form a ternary complex, catalyzes the ligation between substrates inside the complex, and subsequently releases the reaction products, novobiocic acid and water) [Pi 2004]; ATP + 4-hydroxy-3-methylbenzoate + 3-amino-4,7-dihydroxy-8-methylcoumarin -> AMP + diphosphate + 3-[(2E)-but-2-en-1-yl]-N-(2,7-dihydroxy-8-methyl-4-oxo-4H-chromen-3-yl)-4-hydroxybenzylamide (catalytic efficiency for 3-methyl-4-hydroxybenzoate is 72fold lower compared to the natural substrate 4-hydroxy-3-dimethylbenzoate) [Pi 2004]
Metals and ions in Streptomyces niveus: Mg2+ (the reaction is dependent on the presence of Mg2+ or Mn2+) [Steffensky 2000]; Mn2+ (the reaction is dependent on the presence of Mg2+ or Mn2+) [Steffensky 2000]
Inhibitors (-) in Streptomyces niveus: EDTA (0.5 mM, reduces the enzyme activity to 1.4% of the maximal activity) [Steffensky 2000]
KM in Streptomyces niveus: 0.019 mM for 3-dimethylallyl-4-hydroxybenzoate (pH 8.0, 30°C) [Steffensky 2000]; 0.131 mM for 3-amino-4,7-dihydroxy-8-methylcoumarin (pH 8.0, 30°C) [Steffensky 2000]; 0.0064 mM for 3-dimethylallyl-4-hydroxybenzoate (pH 7.0, temperature not specified in the publication) [Pi 2004]; 0.36 mM for 4-hydroxy-3-methylbenzoate (pH 7.0, temperature not specified in the publication) [Pi 2004]
kcat in Streptomyces niveus: 0.36 s-1 for 4-hydroxy-3-methylbenzoate (pH 7.0, temperature not specified in the publication) [Pi 2004]; 0.47 s-1 for 3-dimethylallyl-4-hydroxybenzoate (pH 7.0, temperature not specified in the publication) [Pi 2004]
kcat/KM in Streptomyces niveus: 1 mM-1 s-1 for 4-hydroxy-3-methylbenzoate (pH 7.0, temperature not specified in the publication) [Pi 2004]; 73.4 mM-1 s-1 for 3-dimethylallyl-4-hydroxybenzoate (pH 7.0, temperature not specified in the publication) [Pi 2004]
Specific activity in Streptomyces niveus: 3.036 µmol/min/mg (pH 8.0, 30°C) [Steffensky 2000]
Function in Streptomyces niveus: physiological function (the enzyme is involved in the biosynthesis of the aminocoumarin antibiotic novobiocin) [Pacholec 2005, Steffensky 2000, Pi 2004]
Subunits in Streptomyces niveus: monomer (1 * 56885, calculated from sequence) [Steffensky 2000]; monomer (1 * 60000, His-tagged protein, calculated from sequence) [Steffensky 2000]
Molecular weight in Streptomyces niveus: 56885 Da (1 * 56885, calculated from sequence) [Steffensky 2000]; 57000-58000 Da (gel filtration) [Steffensky 2000]; 60000 Da (1 * 60000, His-tagged protein, calculated from sequence) [Steffensky 2000]
pH optimum in Streptomyces niveus: 7 (phosphate buffer) [Steffensky 2000]; 8 (Tris-HCl buffer) [Steffensky 2000]
Temperature optimum in Streptomyces niveus: 30 °C (assay at) [Steffensky 2000]
Storage in Streptomyces niveus: 4°C, purified enzyme loses 22% of its activity after 2 days [Steffensky 2000]
Cloning in Streptomyces niveus: overexpressed as a His6 fusion protein in Escherichia coli [Steffensky 2000]
Names used in Streptomyces niveus: NovL [Pacholec 2005, Steffensky 2000, Pi 2004]; 8-demethylnovobiocic acid synthetase [Pi 2004]; 8-desmethyl-novobiocic acid synthetase [Pi 2004]; novobiocin ligase [Pi 2004]

Protein in Streptomyces niveus NCIMB 11891: novL (Q9L9F6) [Steffensky 2000, Pi 2004]
Substrates and products in Streptomyces niveus NCIMB 11891: ATP + 3-dimethylallyl-4-hydroxybenzoate + 3-amino-4,7-dihydroxy-8-methylcoumarin -> AMP + diphosphate + novobiocic acid (the formation of an acyl adenylate from ring A and ATP is demonstrated by an ATP-PPi exchange assay. The purified nzyme exhibits both activation and transferase activity, i.e. it catalyzed both the activation of ring A as acyl adenylate and the subsequent transfer of the acyl group to the amino group of ring B. The reaction is specific for ATP as nucleotide triphosphate) [Steffensky 2000]; ATP + 3-geranyl-4-hydroxybenzoate + 3-amino-4,7-dihydroxy-8-methylcoumarin -> AMP + diphosphate + N-(2,7-dihydroxy-8-methyl-4-oxo-4H-chromen-3-yl)-4-hydroxy-3-[(2E)-6-methylhepta-2,5-dien-1-yl]benzamide [Steffensky 2000]; ATP + 4-hydroxy-3-methylbenzoate + 3-amino-4,7-dihydroxy-8-methylcoumarin -> AMP + diphosphate + 3-[(2E)-but-2-en-1-yl]-N-(2,7-dihydroxy-8-methyl-4-oxo-4H-chromen-3-yl)-4-hydroxybenzylamide [Steffensky 2000]; ATP + 3-dimethylallyl-4-hydroxybenzoate + 3-amino-4,7-dihydroxy-8-methylcoumarin -> AMP + diphosphate + novobiocic acid (in the sequential bi-bi catalytic mechanism, NovL binds to the benzoic acid moiety and the aminocoumarin ring to form a ternary complex, catalyzes the ligation between substrates inside the complex, and subsequently releases the reaction products, novobiocic acid and water) [Pi 2004]; ATP + 4-hydroxy-3-methylbenzoate + 3-amino-4,7-dihydroxy-8-methylcoumarin -> AMP + diphosphate + 3-[(2E)-but-2-en-1-yl]-N-(2,7-dihydroxy-8-methyl-4-oxo-4H-chromen-3-yl)-4-hydroxybenzylamide (catalytic efficiency for 3-methyl-4-hydroxybenzoate is 72fold lower compared to the natural substrate 4-hydroxy-3-dimethylbenzoate) [Pi 2004]

References:
[Pacholec 2005] Pacholec, M.; Tao, J.; Walsh, C.T. CouO and NovO: C-methyltransferases for tailoring the aminocoumarin scaffold in coumermycin and novobiocin antibiotic biosynthesis (2005), Biochemistry, 44, 14969-14976.
[Steffensky 2000] Steffensky, M.; Li, S.M.; Heide, L. Cloning, overexpression, and purification of novobiocic acid synthetase from Streptomyces spheroides NCIMB 11891 (2000), J. Biol. Chem., 275, 21754-21760.
[Pi 2004] Pi, N.; Meyers, C.L.; Pacholec, M.; Walsh, C.T.; Leary, J.A. Mass spectrometric characterization of a three-enzyme tandem reaction for assembly and modification of the novobiocin skeleton (2004), Proc. Natl. Acad. Sci. USA, 101, 10036-10041.